Organism: Mus musculus

Ligands in cell-cell communication lists:
15-Epi-lipoxin A4: listed by MEBOCOST; metabolite receptor
Anxa1 (Annexin A1): listed by CellChatDB v2; ANNEXIN signalling; secreted signaling; PMID 33082511
LXA4 (made or released through Alox12): listed by CellChatDB v2; LXA4 signalling; non-protein signaling; PMID 33082511
LXA4 (made or released through Alox5+Alox5ap+Ltc4s): listed by CellChatDB v2; LXA4 signalling; non-protein signaling; PMID 33082511
Lipoxin A4: listed by MEBOCOST; metabolite receptor

Receptor: Fpr-rs3
Protein name: Formyl peptide receptor-related sequence 3